EC 2.7.1.208, protein-Npi-phosphohistidine---maltose phosphotransferase (SABIO-RK enzyme)
Other names: maltose PTS permease
Class: Transferases > Transferring phosphorous-containing groups > Phosphotransferases with an alcohol group as acceptor

Reactions measured:
- Protein N-phosphohistidine + Maltotriose <-> Protein histidine + Maltotriose phosphate
- Protein N-phosphohistidine + Maltose <-> Protein histidine + Maltose 6'-phosphate